A compound

Properties
- Formula: C14H20N6O5Se
- Exact mass: 432.0660
- Mol weight: 431.32

Reactions
- R + Se-Adenosylselenomethionine <=> CH3-R + this compound (R04939, EC 2.1.1.-)

Name of this compound: Se-Adenosyl-L-selenohomocysteine
KEGG compound C05692
Also called: Se-Adenosylselenohomocysteine

Cross-references
- PubChem: 7999
- ChEBI: 77028
- PDB-CCD: SAI[PDBj]
- NIKKAJI: J2.758.825E
